Pathway figure: Let-7g suppresses both canonical and non-canonical NFKB pathways in macrophages leading to anti-atherosclerosis
Paper: Let-7g suppresses both canonical and non-canonical NF-κB pathways in macrophages leading to anti-atherosclerosis. Yung-Song Wang, et al. Oncotarget. 2017 Nov 24;8(60):101026-101041. PMC5731853, F7
Candidate Homo sapiens genes, from OCR of the figure and alias matching: RELB, RELA, BAX, IL16, SREBF2, ABCA1
Candidate Mus musculus genes, from OCR of the figure and alias matching: Relb, Rela, Bax, Fasl, Il16, Srebf2, Abca1

Caption: In macrophages, let-7g can target NF-κB complex and its upstream molecules to knock down both canonical and non-canonical pathways. Through inhibition of the canonical pathway in macrophages, let-7g can reduce cell apoptosis, decrease inflammation and promote cholesterol efflux. The inhibition of non-canonical pathway leads to suppress macrophage movement, foam cell formation, response to oxidative stress and cell apoptosis.
